A drug

## Properties
  Formula: C20H15F3N4O3. CH4SO3
  Exact mass: 512.0977
  Mol weight: 512.46

## Efficacy
  Antibacterial, Nucleic acid biosynthesis inhibitor

## Targets
  DNA gyrase
  topoisomerase IV

## Class
  Antibacterial
  DG01550  Quinolone
  DG01549  Fluoroquinolone

This drug is Trovafloxacin mesylate (USAN).
KEGG drug D02123
Also called: Trovan (TN)

## Classification
  Anatomical Therapeutic Chemical (ATC) classification > J ANTIINFECTIVES FOR SYSTEMIC USE > J01 ANTIBACTERIALS FOR SYSTEMIC USE > J01M QUINOLONE ANTIBACTERIALS > J01MA Fluoroquinolones > J01MA13 Trovafloxacin
  Drug groups > Antibacterial > DG01550  Quinolone > DG01549  Fluoroquinolone > DG00625  Trovafloxacin
  Antimicrobials > Antibacterials > Nucleic acid synthesis inhibitor > Fluoroquinolone

## Comment
  ATC code: J01MA13
  Chemical structure group: DG00625

## Cross-references
  CAS: 147059-75-4
  PubChem: 7849184
  LigandBox: D02123
  NIKKAJI: J612.892K
